MNXR204347: reaction in the MetaNetX namespace

Reaction: 3-hydroxy trans5,8tetradecadienoyl coa (MNXM1560283) [side 1] = 3-hydroxy trans5,8tetradecadienoyl coa (MNXM1560283) [side 2]
Mass and charge balanced. Transport between compartments.
Compounds:
- 3-hydroxy trans5,8tetradecadienoyl coa (MNXM1560283; vmhM:3ttetddcoa), C35H54N7O18P3S, charge -4, SMILES CCCCC/C=C/C/C=C/CC(O)CC(=O)SCCN=C([O-])CCN=C([O-])[C@@H](O)C(C)(C)COP(=O)(O)OP(=O)(O)OC[C@@H]1O[C@H](N2C=NC3=C(N)N=CN=C32)[C@@H](O)[C@H]1OP(=O)([O-])[O-]

The same reaction in each source database:
- VMH C142ACBP: 3-hydroxy trans5,8tetradecadienoyl coa [mitochondrion] => 3-hydroxy trans5,8tetradecadienoyl coa [cytosol]
